Relations of Homo sapiens GTF3C1 in Comparative Toxicogenomics Database, through Pathway Commons
This database curates links between chemicals and genes. Its gene-to-gene pairs are inferred by rule, often only because both genes are linked to the same chemical, so the cited papers may not show a direct effect.

GTF3C1 has its state changed by CXCL8 [PMID 25435355, 28238931]; HSPA1A [PMID 25435355, 31730894]; OGA.
GTF3C1 is affected by 2-methylcholine [PMID 21179406]; FR900359 [PMID 37730182]; Selenium [PMID 19244175]; benzo[a]pyrene [PMID 25435355]; benzo[a]pyrene diol epoxide I [PMID 19150397]; bisphenol A [PMID 31601247, 33376534]; caffeine [PMID 35688186]; coumarin [PMID 35688186]; cyclophosphamide [PMID 16322899]; diazinon [PMID 22964155]; dicrotophos [PMID 28302478]; doxorubicin [PMID 16322899]; enzyme inhibitor [PMID 23301498]; fulvestrant [PMID 31601247]; geraniol [PMID 27683099]; gold molecular entity [PMID 34973136]; hexadecanoic acid [PMID 28073184]; perfluorooctanoic acid [PMID 26879310]; ribonucleotide; trichostatin A [PMID 28542535].